BceSR two-component signal transduction system

Organism: Bacillus subtilis 168
Source: BsubCyc 2.6

Identifier: PWY8J2-8
Pathway class: Signal transduction pathways

Steps:
1. ATP [cytosol] + bceS (BSU30390) product [cell envelope (sensu Gram-positive Bacteria)] => ADP [cytosol] + bceS (BSU30390) product [cell envelope (sensu Gram-positive Bacteria)] (RXN8J2-20)
   no enzyme is linked to this step in the database
2. bceS (BSU30390) product [cell envelope (sensu Gram-positive Bacteria)] + bceR (BSU30400) product [cytosol] => bceS (BSU30390) product [cell envelope (sensu Gram-positive Bacteria)] + bceR (BSU30400) product [cytosol] (RXN8J2-21)
   no enzyme is linked to this step in the database

Genes (2): bceS, bceR
